Curated chemical-gene interactions, Comparative Toxicogenomics Database
Organism: Mus musculus

Interactions in context:
- the compound inhibits the reaction [Benzoyl Peroxide results in decreased activity of CAT protein] (PMID 12804013)
- the compound inhibits the reaction [Benzoyl Peroxide results in decreased activity of CRYZ protein] (PMID 12804013)
- the compound inhibits the reaction [Benzoyl Peroxide results in decreased activity of G6PD protein] (PMID 12804013)
- the compound inhibits the reaction [Benzoyl Peroxide results in decreased activity of GSR protein] (PMID 12804013)
- the compound inhibits the reaction [Benzoyl Peroxide results in increased activity of ODC1 protein] (PMID 12804013)
- the compound inhibits the reaction [Benzoyl Peroxide results in increased activity of XDH protein] (PMID 12804013)

Compound: cycloartenol (MeSH C100089)
